Organism: Escherichia coli K-12 MG1655
EC: 1.14.11.-
General function: cellular response to DNA damage stimulus

## Gene Ontology
Function: cellular iron ion homeostasis; cellular response to DNA damage stimulus; iron ion binding; L-ascorbic acid binding; oxidoreductase activity, acting on paired donors, with incorporation or reduction of molecular oxygen, 2-oxoglutarate as one donor, and incorporation of one atom each of oxygen into both donors

Protein: PKHD-type hydroxylase YbiX (ybiX, b0804, UniProt P75779)